Organism: Homo sapiens
Source: DisGeNet, disease

Members (12):
CACNA1F, GNAT1, GNB3, GPR179, GRM6, LRIT3, NYX, PDE6B, RHO, SAG, SLC24A1, TRPM1

Category: Night blindness, congenital stationary, type 1